Pathway: dTDP-L-rhamnose biosynthesis
Organism: Sinorhizobium fredii (strain NBRC 101917 / NGR234)

Class: Carbohydrate biosynthesis

Member: dTDP-4-dehydrorhamnose 3,5-epimerase, gene NGR_a03520, UniProt P55468, EC 5.1.3.13
  dTDP-4-dehydro-6-deoxy-alpha-D-glucose = dTDP-4-dehydro-beta-L-rhamnose [RHEA:16969]
  Function: Catalyzes the epimerization of the C3' and C5'positions of dTDP-6-deoxy-D-xylo-4-hexulose, forming dTDP-6-deoxy-L-lyxo-4-hexulose.
  Evidence for the pathway: by similarity
Member: dTDP-4-dehydrorhamnose reductase, gene NGR_a03570, UniProt P55463, EC 1.1.1.133
  dTDP-beta-L-rhamnose + NADP(+) = dTDP-4-dehydro-beta-L-rhamnose + NADPH + H(+) [RHEA:21796]
  Cofactors: Mg(2+)
  Evidence for the pathway: by similarity
Member: Probable dTDP-glucose 4,6-dehydratase, gene NGR_a03580, UniProt P55462, EC 4.2.1.46
  dTDP-alpha-D-glucose = dTDP-4-dehydro-6-deoxy-alpha-D-glucose + H2O [RHEA:17221]
  Cofactors: NAD(+)
